Ionizing radiation leads to reduced reproduction in Eisenia fetida via reduced spermatogenesis and cocoon hatchability
Adverse outcome pathway 444, AOP-Wiki. Short name: Deposition of energy leads to reduced cocoon hatchability

Events in order:
1. Molecular initiating event: Deposition of Energy [molecular level]
2. Molecular initiating event: Increase in reactive oxygen and nitrogen species (RONS) [molecular level]
3. Molecular initiating event: Increase, DNA damage [molecular level]
4. Key event: Increase, Oxidative Stress [molecular level]
5. Key event: Increase, Apoptosis [cellular level]
6. Key event: Decreased spermatogenesis [organ level]
7. Key event: Decrease, Fecundity [individual level]
8. Key event: Decrease, Reproduction [individual level]
9. Adverse outcome: Decrease, Population growth rate [population level]

Causal links:
- Deposition of Energy -> Increase in reactive oxygen and nitrogen species (RONS) (adjacent, evidence moderate)
- Deposition of Energy -> Increase, DNA damage (adjacent, evidence high, quantitative understanding high)
- Increase in reactive oxygen and nitrogen species (RONS) -> Increase, DNA damage (adjacent, evidence moderate, quantitative understanding moderate)
- Increase in reactive oxygen and nitrogen species (RONS) -> Increase, Oxidative Stress (adjacent, evidence moderate)
- Increase, Oxidative Stress -> Increase, DNA damage (adjacent, evidence moderate)
- Increase, Oxidative Stress -> Increase, Apoptosis (adjacent, evidence low)
- Increase, DNA damage -> Increase, Apoptosis (adjacent)
- Increase, DNA damage -> Decreased spermatogenesis (adjacent, evidence high, quantitative understanding high)
- Increase, Apoptosis -> Decreased spermatogenesis (adjacent)
- Decreased spermatogenesis -> Decrease, Fecundity (adjacent, evidence moderate, quantitative understanding moderate)
- Decrease, Fecundity -> Decrease, Reproduction (adjacent, evidence moderate, quantitative understanding moderate)
- Decrease, Reproduction -> Decrease, Population growth rate (adjacent, evidence moderate, quantitative understanding moderate)
- Decreased spermatogenesis -> Decrease, Reproduction (non-adjacent, evidence moderate, quantitative understanding moderate)
- Decreased spermatogenesis -> Decrease, Population growth rate (non-adjacent, evidence moderate, quantitative understanding moderate)
- Decrease, Fecundity -> Decrease, Population growth rate (non-adjacent, evidence moderate, quantitative understanding moderate)

Evidence for chemical initiation (Deposition of Energy):
It is well documented that ionizing radiation( (eg. X-rays, gamma, photons, alpha, beta, neutrons, heavy ions) leads to energy deposition on the atoms and molecules of the substrate. Many studies, have demonstrated that the type of radiation and distance from source has an impact on the pattern of energy deposition (Alloni, et al. 2014). High linear energy transfer (LET) radiation has been associated with higher-energy deposits (Liamsuwan et al., 2014) that are more densely-packed and cause more complex effects within the particle track (Hada and Georgakilas, 2008; Okayasu, 2012ab; Lorat et al., 2015; Nikitaki et al., 2016) in comparison to low LET radiation. Parameters such as mean lineal energy, dose mean lineal energy, frequency mean specific energy and dose mean specific energy can impact track structure of the traversed energy into a medium (Friedland et al., 2017). The detection of energy deposition by ionizing radiation can be demonstrated with the use of fluorescent nuclear track detectors (FNTDs). FNTDs used in conjunction with fluorescent microscopy, are able to visualize radiation tracks produced by ionizing radiation (Niklas et al., 2013; Kodaira et al., 2015; Sawakuchi and Akselrod, 2016). In addition, these FNTD chips can quantify the LET of primary and secondary radiation tracks up to 0.47 keV/um (Sawakuchi and Akselrod, 2016). This co-visualization of the radiation tracks and the cell markers enable the mapping of the radiation trajectory to specific cellular compartments, and the identification of accrued damage (Niklas et al., 2013; Kodaira et al., 2015). There are no known chemical initiators or prototypes that can mimic the MIE.

Evidence for chemical initiation (Increase in reactive oxygen and nitrogen species (RONS)):
The following stressors increase this key event: ionizing radiation.

Evidence for chemical initiation (Increase, DNA damage):
Stressors include:
Ionizing radiation
Estrogen

Regulatory relevance (Decrease, Population growth rate):
Maintenance of sustainable fish and wildlife populations (i.e., adequate to ensure long-term delivery of valued ecosystem services) is a widely accepted regulatory goal upon which risk assessments and risk management decisions are based.